Macrolide-Antibiotics (cpd29400) in ModelSEED biochemistry

Formed in:
- H2O [inside] + ATP [inside] + Macrolide-Antibiotics [inside] => ADP [inside] + Phosphate [inside] + H+ [inside] + Macrolide-Antibiotics [outside] (rxn29118)